Enzyme: (+)-corvol ether A synthase
EC 4.2.3.171
Class: Lyases > Carbon-oxygen lyases > Acting on phosphates
Systematic name: (2E,6E)-farnesyl-diphosphate diphosphate-lyase [cyclizing, (+)-corvol ether A-forming]

[Reaction]
  (2E,6E)-farnesyl diphosphate + H2O = (+)-corvol ether A + diphosphate

[Reactions in KEGG]
  trans,trans-Farnesyl diphosphate + H2O <=> (+)-Corvol ether A + Diphosphate (R11836)

[Substrates]
  (2E,6E)-farnesyl diphosphate; H2O

[Products]
  (+)-corvol ether A; diphosphate

[Comment]
  The enzyme, which forms the sesquiterpene (+)-corvol ether A, has been reported from the bacterium Kitasatospora setae.

[Orthologs]
  (+)-corvol ether B/A synthase (K23023)

[History]
  EC 4.2.3.171 created 2017

[References]
  Rabe P et al. Structures and Biosynthesis of Corvol Ethers--Sesquiterpenes from the Actinomycete Kitasatospora setae. Angew Chem Int Ed Engl 54:6041-5 (2015) PMID:25809275
  Rabe P et al. Experimental and Theoretical Studies on Corvol Ether Biosynthesis. Chembiochem 17:146-9 (2016) PMID:26635093
  Rinkel J et al. Lessons from 1,3-Hydride Shifts in Sesquiterpene Cyclizations. Angew Chem Int Ed Engl 55:13593-13596 (2016) PMID:27666571
